Causal activity model. Organism: Mus musculus.

1. calcium,diacylglycerol-dependent serine/threonine kinase activity, enabled by Prkca [direct assay: PMID 10879655]
   occurs in: cytosol (part of macrophage) [PMID 21083424]
   part of: positive regulation of phosphatidylinositol 3-kinase/protein kinase B signal transduction (part of negative regulation of cytokine production involved in inflammatory response) [PMID 21083424]
   small-molecule activator (+): calcium(2+) (located in cytosol)
   indirectly negatively regulates (-) step 2 (Tlr4 lipopolysaccharide immune receptor activity) [direct assay: PMID 10879655]
   indirectly positively regulates (+) step 3 (Hmox1 heme oxygenase (decyclizing) activity) [direct assay: PMID 10879655]
2. lipopolysaccharide immune receptor activity, enabled by Tlr4 [direct assay: PMID 28098138]
   occurs in: plasma membrane [GO_REF:0000033]
   part of: positive regulation of cytokine production involved in inflammatory response [PMID 24298024]
3. heme oxygenase (decyclizing) activity, enabled by Hmox1 [biological aspect of ancestor: GO_REF:0000033]
   part of: negative regulation of cytokine production involved in inflammatory response [PMID 21083424]
4. acetylcholine-gated monoatomic cation-selective channel activity, enabled by Chrna7 [sequence similarity: GO_REF:0000024]
   calcium(2+) => calcium(2+) (located in cytosol) [GO_REF:0000024, PMID 21083424]
   occurs in: plasma membrane (part of macrophage) [GO_REF:0000033]
   small-molecule activator (+): nicotine

Gene products: Chrna7, Hmox1, Prkca, Tlr4

Model: Negative regulation of cytokine production involved in inflammatory response via calcium influx by CHRNA7 homopentameric nAchR and PKC signaling in macrophages (Mouse).